MNXR168639: reaction in the MetaNetX namespace

Reaction: 12-(phosphooxy)octadecanoate (MNXM13992) + H2O (WATER) = 12-hydroxyoctadecanoate (MNXM97643) + phosphate (MNXM9)
Mass and charge balanced.
Compounds:
- 12-(phosphooxy)octadecanoate (MNXM13992; chebi:85134), C18H34O6P, charge -3, SMILES CCCCCCC(CCCCCCCCCCC(=O)[O-])OP(=O)([O-])[O-]
- H2O (WATER; mnx:WATER), H2O, charge 0, SMILES [H]O[H]
- 12-hydroxyoctadecanoate (MNXM97643; chebi:84201), C18H35O3, charge -1, SMILES CCCCCCC(O)CCCCCCCCCCC(=O)[O-]
- phosphate (MNXM9; chebi:43474), HO4P, charge -2, SMILES [H]OP(=O)([O-])[O-]

The same reaction in each source database:
- Rhea 45280: 12-(phosphooxy)octadecanoate + H2O = 12-hydroxyoctadecanoate + phosphate
